Pathway figure: Imbalanced Coagulation in the Airway of Type-2 High Asthma with Comorbid Obesity
Paper: Imbalanced Coagulation in the Airway of Type-2 High Asthma with Comorbid Obesity. Jack T Womble, et al. J Asthma Allergy. 2021;14:967-980. PMC8364356, F1
Text mining of the figure suggests these Homo sapiens genes: APCS, PLG, FDPS

Caption: Extrinsic Coagulation Cascade in Response to Allergen Exposure-Induced Airway Damage Allergen exposure and/or tissue damage initiates the extrinsic coagulation pathway in the extravascular compartments of the airway. Downstream activation via antigen presenting cells (APCs) promotes clinical features of asthma pathobiology, including AHR, airway inflammation, and fibrosis. In Type 2-high asthma with comorbid obesity, the pathway becomes imbalanced, favoring pro-coagulation (black) and anti-fibrinolysis (blue). The above figure is used to exemplify the coagulation pathway. Created with BioRender.com.
